Regulon: FabT regulon
Species: Streptococcus gordonii str. Challis substr. CH1
Database: RegPrecise 3
Biological process: Fatty acid biosynthesis
Effector: Long-chain acyl-ACP
Regulator family: MarR
Regulator locus tag: SGO_1699
Regulog: FabT - Streptococcaceae
Regulator type: Transcription factor
Regulation mode: repressor
Size: 5 genes in 3 operons
Method: comparative genomics reconstruction; positions are relative to the first gene's start codon

Regulated operons:
- fabM. Site: TATTTGACATTCAAAAT at -64 (score 4.6). Genes: fabM (SGO_1700): enoyl-CoA hydratase.
- fabK. Site: AGTTTGACTGTCAAAGT at -81 (score 6.1). Genes: fabK (SGO_1695): Enoyl-[acyl-carrier-protein] reductase [FMN] (EC 1.3.1.9).
- fabT-fabH-acpP. Site: AATTTGATAGTCAAATG at -126 (score 5.8). Genes: fabT (SGO_1699): Fatty acid biosynthesis transcriptional regulator FabT, MarR family; fabH (SGO_1698): 3-oxoacyl-[acyl-carrier-protein] synthase, KASIII (EC 2.3.1.41); acpP (SGO_1697): Acyl carrier protein.
